MNXR103733: RE2856

Reaction: 4-hydroperoxy-H4-neuroprostane (MNXM163681) + 4 11-peroxy-docosahexaenoate (MNXM730775) + 2 H2O (WATER) = 5 (4Z,7Z,10Z,13Z,16Z,19Z)-docosahexaenoate (MNXM7161) + 7 O2 (MNXM735438)
Not balanced or not checked.

The same reaction in each source database:
- BiGG RE2856C (RE2856): 2 H2O H2O + 4 11-peroxy-docosahexaenoate + 4-hydroperoxy-H4-neuroprostane = 7 O2 O2 + 5 Cervonic acid, C22:6 n-3
